# MAN2C1
Organism: Homo sapiens
Identifier: Q9NTJ4
Protein name: Alpha-mannosidase 2C1

Regulation collected from pathway and interaction resources:
1. Binding partners, no direction known: PRRC2A [HPRD, SPIKE; PMID 14667819, 16713569]

Intercellular roles and location: intracellular